# Acifran (USAN/INN)
KEGG drug D02753
Also called: Reductol (TN)

## Properties
* Formula: C12H10O4
* Exact mass: 218.0579
* Mol weight: 218.20

## Efficacy
* Antidyslipidemia (hyperlipoproteinemic)

## Cross-references
* CAS: 72420-38-3
* PubChem: 17396911
* LigandBox: D02753
* NIKKAJI: J20.567B
